Vitamin A
organism not stated, Comparative Toxicogenomics Database, MeSH D014801

Vitamin A results in increased activity of protein:
- CASP3, CASP7 (PMID 17942326)

Vitamin A binds to protein:
- RBP3, RLBP1 (PMID 16968212)

Interactions in context:
- ADH1 protein results in increased oxidation of Vitamin A (PMID 17473173)
- ADH4 protein results in increased oxidation of Vitamin A (PMID 17473173)
- ADH7 protein results in increased oxidation of Vitamin A (PMID 17473173)
- ALDH1A1 protein results in increased oxidation of Vitamin A (PMID 23219715)
- [BCO1 protein results in increased metabolism of beta Carotene] which results in increased abundance of Vitamin A (PMID 25344780)
- [BCO2 protein results in increased metabolism of beta Carotene] which results in increased abundance of Vitamin A (PMID 25344780)
- 6-hydroxy-2,5,7,8-tetramethylchroman-2-carboxylic acid inhibits the reaction [Vitamin A results in increased activity of CASP3 protein] (PMID 17942326)
- 6-hydroxy-2,5,7,8-tetramethylchroman-2-carboxylic acid inhibits the reaction [Vitamin A results in increased activity of CASP7 protein] (PMID 17942326)
- CYP2E1 protein results in increased metabolism of Vitamin A (PMID 16054987)
- Ethanol promotes the reaction [CYP2E1 protein results in increased metabolism of Vitamin A] (PMID 16054987)
- DHRS9 protein results in increased oxidation of Vitamin A (PMID 16982809)
- LRAT protein results in increased metabolism of Vitamin A (PMID 16968212)
- Vitamin A binds to and affects the transport of RBP1 protein (PMID 16968212)
- RDH10 protein results in increased oxidation of Vitamin A (PMID 16982809)
- RETSAT protein results in increased reduction of Vitamin A (PMID 17664141)

Effects on cell and tissue processes:
- 6-hydroxy-2,5,7,8-tetramethylchroman-2-carboxylic acid inhibits the reaction [Vitamin A results in increased apoptotic process], in Sertoli Cells, Cells, Cultured (PMID 17942326)
- Vitamin A results in increased apoptotic process, in Sertoli Cells, Cells, Cultured (PMID 17942326)
- Vitamin A results in increased positive regulation of type 2 immune response (PMID 11970994)
- Vitamin A results in increased response to oxidative stress, in Sertoli Cells, Cells, Cultured (PMID 17942326)
